# (5Z,13E)-(15S)-9alpha,15-dihydroxy-11-oxoprosta-5,13-dienoate:NADP+ 15-oxidoreductase
KEGG reaction R02800

[Equation]
Prostaglandin D2 + NADP+ <=> (5Z,13E)-9alpha-Hydroxy-11,15-dioxoprosta-5,13-dienoate + NADPH + H+

[Compounds]
* NADPH (C00005, C21H30N7O17P3)
* NADP+ (C00006, C21H29N7O17P3)
* H+ (C00080, H)
* Prostaglandin D2 (C00696, C20H32O5)
* (5Z,13E)-9alpha-Hydroxy-11,15-dioxoprosta-5,13-dienoate (C04758, C20H30O5)

[Substrate-product pairs]
* NADPH / NADP+ (RC00001)
* Prostaglandin D2 / (5Z,13E)-9alpha-Hydroxy-11,15-dioxoprosta-5,13-dienoate (RC00241)

[Pathways]
* Arachidonic acid metabolism (map00590)

[Enzymes]
* 15-hydroxyprostaglandin-D dehydrogenase (NADP+) (EC 1.1.1.196)

[Cross-references]
* RHEA: 20747
